Organism: Pseudomonadaceae
Source: RegPrecise 3
Regulator type: Transcription factor
Genomes: Pseudomonas syringae pv. tomato str. DC3000 (10 genes); Pseudomonas mendocina ymp (3 genes)
Most common sites: TCTTGTATACATGA, ACTTGGATACAAGA

Regulated gene orthologs, most conserved first:
- PSPTO1352 (Transcriptional regulator, GntR family): 2 of 2 genomes (PSPTO1352, Pmen_0702)
- amiE (Formamidase amiF (EC 3.5.1.49)): 1 of 2 genomes (PSPTO1357)

Regulog: PSPTO1352 - Pseudomonadaceae
Regulator family: GntR/Others
